Pathway figure: Multiple functions of p21 in the cellular response to oxidative stress and associated injury to the genome
Paper: Defenses against Pro-oxidant Forces - Maintenance of Cellular and Genomic Integrity and Longevity. David Murray, et al. Radiat Res. 2018 Oct;190(4):331-349. PMC6203329, F3

Caption: Multiple functions of p21 in the cellular response to oxidative stress and associated injury to the genome. The p21 protein inhibits cell cycle progression by inhibiting cyclin/CDK complexes and by interfering with other drivers of the cell cycle, including PCNA, pRb, c-MYC, E2F and cyclin B1, as well as downregulating genes required for mitosis. p21 also promotes DNA repair, including the HRR and NHEJ pathways that process DNA DSBs as well as the BER pathway that processes various types of base damage. p21 also promotes the cellular early response to oxidative stress by facilitating the activation of the Nrf2 antioxidant transcription factor. p21 is an important inhibitor of the apoptosis pathway of cell death through multiple mechanisms. Another key activity of p21 in the DDR relates to the implementation and maintenance of the prolonged senescence-like SIPS response which again involves multiple mechanisms. DNMT = DNA methyltransferase; CBP = CREB-binding protein; ASK-1 = apoptosis signal-regulating kinase 1; WIP1 = wild-type p53-induced phosphatase 1; CDK = cyclin-dependent kinase; PCNA = proliferating cell nuclear antigen; pRb = retinoblastoma protein; MAPK = mitogen-activated protein kinase; JNK = c-jun N-terminal kinase; BCL-XL = B-cell lymphoma-extra large; HRR = homologous recombination repair; NHEJ = non-homologous end joining; BER = base excision repair; Nrf2 = nuclear factor erythroid 2-like 2.
